# Polycomb repressive complex 1, RING1-PCGF2-CBX6-PHC2 variant
Organism: Homo sapiens
Complex Portal accession: CPX-2617
Also called: RING1A-PCGF2-CBX6-PHC2 complex; cPRC1.2 complex; Canonical PRC1 complex

E3 ubiquitin-protein ligase that acts as a transcriptional repressor by mediating the monoubiquitination of Lys-119 of histone H2A, compacting chromatin, stalling RNA polymerase II and transcriptionally silencing genes. CBX6 is critical for development, balancing embyronic stem cell pluripotency and differentiation, and is recruited to chromatin independently of H3K27me3.

Properties: The RING1 and PCGF component associate through extensive contacts between partially hydrophilic surfaces of their RING fingers, forming a heterodimeric RING ubiquitin ligase. The Ub-like motif in RING1 binds the CBX protein. Ub-like motifs of PCGF2/4 proteins bind PHC family members. PRC1 aggregates may form in a cooperativity-driven, hierarchical manner, for example through heterodimerization of RING1-RING2. MBT domain (IPR004092) proteins are often found associated with these complexes.

Gene Ontology: histone ubiquitin ligase activity (H2A-K119 specific) (GO:0140862); chromatin (GO:0000785); heterochromatin formation (GO:0031507); PRC1 complex (GO:0035102); negative regulation of DNA-templated transcription (GO:0045892)

Components:
- CBX6 (Chromobox protein homolog 6, UniProt O95503)
- PCGF2 (Polycomb group RING finger protein 2, UniProt P35227)
- RING1 (E3 ubiquitin-protein ligase RING1, UniProt Q06587)
- PHC2 (Polyhomeotic-like protein 2, UniProt Q8IXK0)

EC: 2.3.2.27
Evidence: biological system reconstruction evidence based on inference from background scientific knowledge used in manual assertion (ECO:0005547)
References: PMID 28087428, PMID 29089522, PMID 33202645, PMID 34009336, PMID 34680880